6-Diazo-5-oxo-L-norleucine
KEGG compound C22429

Reactions:
- Acetyl-CoA + 6-Diazo-5-oxo-L-norleucine <=> CoA + N-Acetyl-6-diazo-5-oxo-L-norleucine (R12932, EC 2.3.1.307)
